Reactions and enzymes of one metabolic pathway
- no enzyme assigned; 2,3-dihydroxybenzoate-[aryl-carrier protein] ligase (EC 6.2.1.71) [Escherichia coli K-12 entE; Bacillus subtilis subsp. subtilis str. 168 dhbE]: ATP + 2,3-dihydroxybenzoate = diphosphate + (2,3-dihydroxybenzoyl)adenylate
   note: the first step of two-step reaction (see R12777, R01504+R12776); natural substrates
   ids: KEGG R01504; MetaCyc DHBAMPLIG-RXN; BRENDA BR53292
- L-cysteine-[L-cysteinyl-carrier protein] ligase (EC 6.2.1.69); no enzyme assigned: ATP + L-cysteine = diphosphate + (L-cysteinyl)adenylate
   note: natural substrates
   ids: MetaCyc RXN-11115; BRENDA BR53312
-  (EC 1.14.13.M66): histamine + dioxygen + NADPH = N-hydroxyhistamine + NADP+ + H2O
   note: natural substrates
   ids: MetaCyc RXN-19438
- no enzyme assigned; 2,3-dihydroxybenzoate-[aryl-carrier protein] ligase (EC 6.2.1.71) [Escherichia coli K-12 entE; Bacillus subtilis subsp. subtilis str. 168 dhbE]: (2,3-Dihydroxybenzoyl)adenylate + Aryl-carrier protein <=> AMP + 2,3-Dihydroxybenzoyl-[aryl-carrier protein]
   note: natural substrates, generic, protein
   ids: MetaCyc RXN-19446; BRENDA BR53293
- no enzyme assigned; L-cysteine-[L-cysteinyl-carrier protein] ligase (EC 6.2.1.69): (L-cysteinyl)adenylate + holo-[L-cysteinyl-carrier protein] = AMP + L-cysteinyl-[L-cysteinyl-carrier protein]
   note: natural substrates, protein
   ids: MetaCyc RXN-19463; BRENDA BR53313
- no enzyme assigned: N-hydroxyhistamine + 2,3-dihydroxybenzoylthiazolinyl-[L-cysteinyl-carrier protein] = anguibactin + holo-[L-cysteinyl-carrier protein]
   note: natural substrates, protein
   ids: MetaCyc RXN-19497
-  (EC 2.3.1): 2,3-dihydroxybenzoyl-[aryl-carrier protein] + L-cysteinyl-[L-cysteinyl-carrier protein] = 2,3-dihydroxybenzoyl-L-cysteinyl-[L-cysteinyl-carrier protein] + aryl-carrier protein + H+
   note: natural substrates, generic, protein
   ids: MetaCyc RXN-19495
-  (EC 3.13.1): 2,3-dihydroxybenzoyl-L-cysteinyl-[L-cysteinyl-carrier protein] = 2,3-dihydroxybenzoylthiazolinyl-[L-cysteinyl-carrier protein] + H2O
   note: natural substrates, protein
   ids: MetaCyc RXN-19496
Gene names in square brackets are Swiss-Prot proteins with that EC number.

Pathway: anguibactin biosynthesis (MetaCyc pathway; reactions matched in BKMS-react)